Pathway figure: Effect of YTHDFs on tumor immune microenvironment (TIME) (A) Dendritic cells (DC) presents the antigen to the surface of T cells and initiates the adaptive immune response
Paper: YTH Domain Proteins: A Family of m6A Readers in Cancer Progression. Yirong Xu, et al. Front Oncol. 2021;11:629560. PMC7937903, F3

Caption: Effect of YTHDFs on tumor immune microenvironment (TIME) (A) Dendritic cells (DC) presents the antigen to the surface of T cells and initiates the adaptive immune response. Programmed cell death protein 1 (PD-1)/programmed death-ligand 1 (PD-L1) is a negative immune checkpoint pathway that inhibit immune responses and promotes immune escape of tumor cells. This process can be blocked by anti-PD-1/PD-L1 antibodies. Macrophages can affect anti-tumor immunity by secreting inflammatory factors. (B) When YTHDF1 is deficient, the translation efficiency of lysosomal protease transcripts decreases, the degradation of antigens is reduced, more antigens are involved in antigen presentation, and the immune response of T cells is enhanced. This process may affect the efficacy of PD-L1 checkpoint inhibitors. (C) In macrophages, YTHDF2 knockdown promotes the translation and stability of MAP2K4 and MAP4K4 mRNA, which activates MAPK and NF-κB signaling pathways and promotes the expression of pro-inflammatory cytokines. These inflammatory factors can participate in the regulation of immune response and affect the efficacy of anti-tumor immunity.
